Organism: Fragaria vesca
Source: GreenCells
Tissue: leaf

Published markers (9):
- LOC101290830 (endochitinase PR4-like):  -
- LOC101290952 (probable glutathione S-transferase):  -
- LOC101291199 (endochitinase PR4-like):  -
- LOC101291782 (chitinase 4-like):  -
- LOC101292382 (probable WRKY transcription factor 14):  -
- LOC101303821 (probable glutathione S-transferase):  -
- LOC101304106 (glutathione S-transferase U8-like):  -
- LOC101304426 (probable WRKY transcription factor 27):  -
- LOC101304921 (WRKY transcription factor 22):  -

Cell type: Hydathode cell, leaf
